7,8-dihydroneopterin triphosphate biosynthesis in Staphylococcus aureus (strain N315)

Class: Cofactor biosynthesis

Sub-pathway: 7,8-dihydroneopterin triphosphate from GTP
Step 1 of 1: GTP cyclohydrolase FolE2, gene folE2 (SA0524), UniProt Q7A777, EC 3.5.4.16
  GTP + H2O = 7,8-dihydroneopterin 3'-triphosphate + formate + H(+) [RHEA:17473]
  Function: Converts GTP to 7,8-dihydroneopterin triphosphate.
  Evidence for the pathway: by sequence model
